MNXR144123: RXN-9643.c

Reaction: UDP (MNXM1102128) + H(+) (MNXM1) + Lotaustralin (MNXM727347) = UDP-alpha-D-glucose (MNXM1364019) + 2-hydroxy-2-methylbutanenitrile (MNXM726886)
Mass and charge balanced.
Compounds:
- UDP (MNXM1102128; chebi:58223), C9H11N2O12P2, charge -3, SMILES O=C1C=CN([C@@H]2O[C@H](COP(=O)([O-])OP(=O)([O-])[O-])[C@@H](O)[C@H]2O)C(=O)N1
- H(+) (MNXM1; mnx:PROTON), H, charge 1, SMILES [H+]
- Lotaustralin (MNXM727347; chebi:6542), C11H19NO6, charge 0, SMILES CC[C@](C)(C#N)O[C@@H]1O[C@H](CO)[C@@H](O)[C@H](O)[C@H]1O
- UDP-alpha-D-glucose (MNXM1364019; chebi:58885), C15H22N2O17P2, charge -2, SMILES O=C1C=CN([C@@H]2O[C@H](COP(=O)([O-])OP(=O)([O-])O[C@H]3O[C@H](CO)[C@@H](O)[C@H](O)[C@H]3O)[C@@H](O)[C@H]2O)C(=O)N1
- 2-hydroxy-2-methylbutanenitrile (MNXM726886; chebi:60954), C5H9NO, charge 0, SMILES CCC(C)(O)C#N
EC numbers: 1.11.1.13 (manganese peroxidase); 1.16.3.-; 2.4.1.25 (4-alpha-glucanotransferase); 2.4.1.63 (linamarin synthase); 2.4.1.8 (maltose phosphorylase); 3.2.1.20 (alpha-glucosidase); 4.2.1.131 (carotenoid 1,2-hydratase)

The same reaction in each source database:
- MetaCyc RXN-9643: UDP-alpha-D-glucose + 2-hydroxy-2-methylbutanenitrile => lotaustralin + UDP + H+
- ModelSEED rxn25733 (RXN-9643.c): 2-Hydroxy-2-methylbutyronitriles + UDP-GLUCOSE = UDP + Lotaustralin
- ModelSEED rxn37425 (RXN-9643.c.metaexp.CPD-12575_CPD-12700; Amylomaltase (maltopentaose); Amylomaltase (maltotetraose); Amylomaltase (maltotriose); Maltodextrin glucosidase (maltotriose); Maltose:orthophosphate 1-beta-D-glucosyltransferase; Maltose:phosphate 1-beta-D-glucosyltransferase; Mn(II):hydrogen-peroxide oxidoreductase; Mn(II):oxygen oxidoreductase; Mn-dependent (NADH-oxidizing) peroxidase; lycopene hydro-lyase (1-hydroxy-1,2-dihydrolycopene-forming); maltose:phosphate 1-beta-D-glucosyltransferase; maltosephosphorylase; manganese oxidase; manganese peroxidase; manganoxidase; peroxidase-M2): UDP-glucose + 2-Hydroxy-2-methylbutyronitriles = UDP + Lotaustralin
- ModelSEED rxn44554: UDP-glucose + 2-Hydroxy-2-methylbutyronitriles = UDP + Lotaustralin
